MNXR169826: reaction in the MetaNetX namespace

Reaction: 2 oxidized [2Fe-2S]-[ferredoxin] (MNXM1089881) + N-(2-ethyl-6-methylphenyl)-2-chloroacetamide (MNXM165882) + ethyl formate (MNXM52766) + H2O (WATER) = 2 reduced [2Fe-2S]-[ferredoxin] (MNXM1089882) + acetochlor (MNXM40048) + O2 (MNXM735438)
Not balanced or not checked.
Compounds:
- oxidized [2Fe-2S]-[ferredoxin] (MNXM1089881; rheaG:10000)
- N-(2-ethyl-6-methylphenyl)-2-chloroacetamide (MNXM165882; chebi:136494), C11H14ClNO, charge 0, SMILES CCC1=C(NC(=O)CCl)C(C)=CC=C1
- ethyl formate (MNXM52766; chebi:52342), C3H6O2, charge 0, SMILES CCOC=O
- H2O (WATER; mnx:WATER), H2O, charge 0, SMILES [H]O[H]
- reduced [2Fe-2S]-[ferredoxin] (MNXM1089882; rheaG:10001)
- acetochlor (MNXM40048; chebi:2394), C14H20ClNO2, charge 0, SMILES CCOCN(C(=O)CCl)C1=C(C)C=CC=C1CC
- O2 (MNXM735438; chebi:15379), O2, charge 0, SMILES O=O

The same reaction in each source database:
- Rhea 52212: acetochlor + 2 reduced [2Fe-2S]-[ferredoxin] + O2 + 2 H(+) = N-(2-ethyl-6-methylphenyl)-2-chloroacetamide + ethyl formate + 2 oxidized [2Fe-2S]-[ferredoxin] + H2O
